Desacetoxyvindoline
KEGG compound C02673
Also called: 16-Methoxy-2,3-dihydro-3-hydroxy-N-methyltabersonine; Deacetoxyvindoline

Properties
* Formula: C23H30N2O4
* Exact mass: 398.2206
* Mol weight: 398.49

Reactions
* S-Adenosyl-L-methionine + 16-Methoxy-2,3-dihydro-3-hydroxytabersonine <=> S-Adenosyl-L-homocysteine + Desacetoxyvindoline (R04013, EC 2.1.1.99)
* Desacetoxyvindoline + 2-Oxoglutarate + Oxygen <=> Deacetylvindoline + Succinate + CO2 (R05857, EC 1.14.11.20)

Pathways
* Indole alkaloid biosynthesis (map00901)
* Metabolic pathways (map01100)
* Biosynthesis of secondary metabolites (map01110)

Modules
* Vinblastine biosynthesis, geissoschizine => vinblastine (M00965)

Classification
* Phytochemical compounds > Alkaloids > Alkaloids derived from tryptophan and anthranilic acid > Indole alkaloids

Cross-references
* PubChem: 5644
* ChEBI: 16957
* J-GLOBAL: J2.354.396F
